Enzyme: methylquercetagetin 6-O-methyltransferase
EC 2.1.1.84
Class: Transferases > Transferring one-carbon groups > Methyltransferases
Systematic name: S-adenosyl-L-methionine:5,6,3',4'-tetrahydroxy-3,7-dimethoxyflavone 6-O-methyltransferase
Also called: flavonol 6-O-methyltransferase; flavonol 6-methyltransferase; 6-OMT; S-adenosyl-L-methionine:3',4',5,6-tetrahydroxy-3,7-dimethoxyflavone 6-O-methyltransferase

## Reaction
S-adenosyl-L-methionine + 5,6,3',4'-tetrahydroxy-3,7-dimethoxyflavone = S-adenosyl-L-homocysteine + 5,3',4'-trihydroxy-3,6,7-trimethoxyflavone

## Reactions in KEGG
S-Adenosyl-L-methionine + Tomentin <=> S-Adenosyl-L-homocysteine + Chrysosplenol D + H+ (R04505)

## Substrates
S-adenosyl-L-methionine; 5,6,3',4'-tetrahydroxy-3,7-dimethoxyflavone

## Products
S-adenosyl-L-homocysteine; 5,3',4'-trihydroxy-3,6,7-trimethoxyflavone

## Comment
The enzymes from Chrysosplenium americanum also methylates 3,7,3'-trimethylquercetagetin at the 6-position. Does not act on flavones, dihydroflavonols, or their glucosides.

## History
EC 2.1.1.84 created 1989

## References
De Luca V and Ibrahim RK. Enzymatic synthesis of polymethylated flavonols in Chrysosplenium americanum. I. Partial purification and some properties of S-adenosyl-L-methionine:flavonol 3-, 6-, 7-, and 4'-O-methyltransferases. Arch Biochem Biophys 238:596-605 (1985) PMID:3994393
De Luca V and Ibrahim RK. Enzymatic synthesis of polymethylated flavonols in Chrysosplenium americanum. II. Substrate interaction and product inhibition studies of flavonol 3-, 6-, and 4'-O-methyltransferases. Arch Biochem Biophys 238:606-18 (1985) PMID:3994394
